PSMD7 (proteasome (prosome, macropain) 26S subunit, non-ATPase, 7)
Signalling relations curated in SPIKE. Organism: Homo sapiens.

- Member of: 26S proteosome (complex)
- Interacts with: NFKB2 (Y2H) [PMID 14743216, 17145710]; ATXN3 [PMID 12944474]; MPG (Y2H) [PMID 17145710]; TRAF6 (Y2H) [PMID 14743216, 17145710]; PAAF1 (Y2H) [PMID 17145710, 17353931]; PSMC4 (Y2H) [PMID 17145710, 17353931]; PSMD6 (Y2H) [PMID 17145710, 17353931]; IKBKE (Y2H) [PMID 17145710]; PSMC1 (IP) [PMID 16189514]; RAB1A (IP) [PMID 16169070]; PSMD10 (Y2H) [PMID 17145710, 17353931]; PSMD13 (IP) [PMID 17353931]